Reaction: diphosphate + AMP + (R)-methylmalonyl-CoA = methylmalonate + ATP + CoA
Mass and charge balanced.
Compounds:
- diphosphate (MNXM11; chebi:33019), HO7P2, charge -3, SMILES [H]OP(=O)([O-])OP(=O)([O-])[O-]
- AMP (MNXM728294; chebi:456215), C10H12N5O7P, charge -2, SMILES NC1=NC=NC2=C1N=CN2[C@@H]1O[C@H](COP(=O)([O-])[O-])[C@@H](O)[C@H]1O
- (R)-methylmalonyl-CoA (MNXM738783; chebi:57326), C25H35N7O19P3S, charge -5, SMILES C[C@H](C(=O)[O-])C(=O)SCCNC(=O)CCNC(=O)[C@H](O)C(C)(C)COP(=O)([O-])OP(=O)([O-])OC[C@H]1O[C@@H](N2C=NC3=C2N=CN=C3N)[C@H](O)[C@@H]1OP(=O)([O-])[O-]
- methylmalonate (MNXM1572; chebi:17453), C4H4O4, charge -2, SMILES CC(C(=O)[O-])C(=O)[O-]
- ATP (MNXM3; chebi:30616), C10H12N5O13P3, charge -4, SMILES NC1=NC=NC2=C1N=CN2[C@@H]1O[C@H](COP(=O)([O-])OP(=O)([O-])OP(=O)([O-])[O-])[C@@H](O)[C@H]1O
- CoA (MNXM727276; chebi:57287), C21H32N7O16P3S, charge -4, SMILES CC(C)(COP(=O)([O-])OP(=O)([O-])OC[C@H]1O[C@@H](N2C=NC3=C2N=CN=C3N)[C@H](O)[C@@H]1OP(=O)([O-])[O-])[C@@H](O)C(=O)NCCC(=O)NCCS

The same reaction in each source database:
- KEGG: Methylmalonate + CoA + ATP <=> (R)-Methylmalonyl-CoA + AMP + Diphosphate
- ModelSEED: ATP + CoA + Methylmalonate = PPi + AMP + H+ + L-methylmalonyl-CoA

Names: methylmalonate:CoA ligase (AMP-forming)
EC numbers: 6.2.1.-
Source identifiers: KEGG R03383, ModelSEED rxn39397
MetaNetX MNXR108133
